YHR214C-E (SGD:S000028654)
GO-CAM causal activity model. Organism: Saccharomyces cerevisiae S288C.

Annotated activities:
- YHR214C-E has no recorded biological process [GO_REF:0000015]
- YHR214C-E has no recorded molecular function [GO_REF:0000015]
Other statements:
- YHR214C-E (active in cytosol) [PMID 40704575]